VitD regulates synaptic protein expression through VDR‐mediated transcriptional and translational control mechanisms
Vitamin D Regulates Olfactory Function via Dual Transcriptional and mTOR‐Dependent Translational Control of Synaptic Proteins. Pengcheng Ren, et al. Adv Sci (Weinh). 2026 Mar;13(13). PMC12955992, F9

VitD regulates synaptic protein expression through VDR‐mediated transcriptional and translational control mechanisms. The schematic illustrates three molecular pathways by which VitD‐VDR signaling regulates synaptic protein expression: 1) Direct promoter binding to synaptic protein genes (e.g., Rab3a, Syt1; pathway 1); 2) Transcriptional control of translational regulators, including MNKs, initiation/elongation factors, and ribosomal proteins (pathway 2); 3) Modulation of mTOR signaling component (e.g., Lamtor2/5; pathway 3)

Possible Homo sapiens genes, matched automatically to the figure's text: VDR, BSN, SNAP25, SYP, SYN1
Possible Mus musculus genes, matched automatically to the figure's text: Vdr, Bsn, Eif4e, Snap25, Syp, Syn1
